MNXR205180: reaction in the MetaNetX namespace

Reaction: CMP + molybdopterin = CMP-N-acetyl-beta-neuraminate + galactosylgloboside
Not balanced or not checked.
Compounds:
- CMP (MNXM1103302; chebi:60377), C9H12N3O8P, charge -2, SMILES NC1=NC(=O)N([C@@H]2O[C@H](COP(=O)([O-])[O-])[C@@H](O)[C@H]2O)C=C1
- molybdopterin (MNXM1365590; chebi:58698), C10H11N5O6PS2, charge -3, SMILES NC1=NC2=C(N[C@H]3C(S)=C([S-])[C@@H](COP(=O)([O-])[O-])O[C@H]3N2)C(=O)N1
- CMP-N-acetyl-beta-neuraminate (MNXM1103953; chebi:57812), C20H29N4O16P, charge -2, SMILES CC(=O)N[C@H]1[C@H]([C@H](O)[C@H](O)CO)O[C@](OP(=O)([O-])OC[C@H]2O[C@@H](N3C=CC(N)=NC3=O)[C@H](O)[C@@H]2O)(C(=O)[O-])C[C@@H]1O
- galactosylgloboside (MNXM1563983; vmhM:galgbside_hs), C57H99N2O32*, charge 0, SMILES [*]C(=O)N[C@@H](CO[C@@H]1O[C@H](CO)[C@@H](O[C@@H]2O[C@H](CO)[C@H](O)[C@H](O[C@@H]3O[C@H](CO)[C@@H](O)[C@H](O[C@@H]4O[C@H](CO)[C@H](O)[C@H](O[C@H]5O[C@H](CO)[C@H](O)[C@H](O)[C@H]5O)[C@H]4O[C@@H]4O[C@@H](C)[C@@H](O)[C@@H](O)[C@@H]4O)[C@H]3NC(C)=O)[C@H]2O)[C@H](O)[C@H]1O)[C@H](O)/C=C/CCCCCCCCCCCCC

The same reaction in each source database:
- VMH HMR_0812: CMP-N-acetyl-beta-neuraminate(2-) + galactosylgloboside => CMP + Monosialylgalactosylgloboside
